Pathway: CTP biosynthesis via salvage pathway
Organism: Vibrio cholerae serotype O1 (strain ATCC 39315 / El Tor Inaba N16961)

Class: Pyrimidine metabolism

Sub-pathway: CTP from cytidine
Step 1 of 3: Uridine kinase, gene udk (VC_1038), UniProt Q9KT67, EC 2.7.1.48
  uridine + ATP = UMP + ADP + H(+) [RHEA:16825]
  cytidine + ATP = CMP + ADP + H(+) [RHEA:24674]
  Location: Cytoplasm
  Evidence for the pathway: by sequence model
